Regulator: CSF1R
Type: protein
Organism: Homo sapiens
Identifier: P07333
Protein name: Macrophage colony-stimulating factor 1 receptor

Targets:
CSF1R up-regulates ERK1/2 (protein family) (indirect). PMID 24890514
CSF1R up-regulates PLCG2. PMID 24890514
CSF1R up-regulates CSF1R by phosphorylation at Tyr723, Tyr708, Tyr699, Tyr809. PMID 15297464
CSF1R stabilizes CTNND1 by phosphorylation at Tyr228, Tyr904. PMID 21049007
CSF1R down-regulates CSF1R by phosphorylation at Tyr561, Tyr969. PMID 15297464
CSF1R increases the expression of SOCS1 by transcriptional regulation (indirect). PMID 24890514